Pathway figure: DNA Sequence Variants in PPARGC1A, a Gene Encoding a Coactivator of the omega-3 LCPUFA Sensing PPAR-RXR Transcription Complex, Are Associated with NV AMD and AMD-Associated Loci in Genes of Complement and VEGF Signaling Pathways
Paper: DNA Sequence Variants in PPARGC1A, a Gene Encoding a Coactivator of the ω-3 LCPUFA Sensing PPAR-RXR Transcription Complex, Are Associated with NV AMD and AMD-Associated Loci in Genes of Complement and VEGF Signaling Pathways. John Paul SanGiovanni, et al. PLoS One. 2013;8(1):e53155. PMC3546058, F1
Text mining of the figure suggests these Homo sapiens genes: APP, PPARA, PPARG, ABCA1, CFB, ALPP, CFH

Caption: Genes associated with AMD in extant studies are shaded in red. DHA = docosahexaenoic acid (a PPAR agonist). Diagram was generated with Ingenuity Pathway Analysis® software. Full names for genes represented by symbols exist at http://www.ncbi.nlm.nih.gov/gene/. Direct effects of PPARGC1A are represented by blue arrows. Letters on the arrows represent the nature of evidence and are defined as follows: A = activation, E = expression, L = proteolysis, PP = protein-protein interaction, T = transcription.
